Regulated operon: yqxL
Organism: Bacillus subtilis 168
Source: DBTBS 4.1

Genes
Genes Synonyms Direction Genome position Function COG ID
yqxL yqhC - 2560489..2561442 COG0598P

Operon evidence: Genome analysis
Reference: Albano M, et al. (1989)

Promoters

Binding factor Regulation Location Absolute position Binding seq.(cis-element) Experimental evidence
LexA Negative ND 2561450..2561473 AATAAAGAACAAAAGTTTGGAGGA Au N, et al. (2005): GS
SigB Promoter ND 2561468..2561508 ACTGGTTTAGTGACGCGGTTATTGGGCAATTAAAGAATAAA Petersohn A, et al. (1999): HB

Terminator

Terminator sequence Absolute position Position from stop codon Free energy [kcal/mol] Downstream of
ATCTAGCAGGCATGGTGACCATGTCTGCTTTTTTATTTATAGG
     >>>>>>>>>>   <<<<<<<<<<
2560252..2560274
215..237
-16.8
yqxL
